MNXR158072: HBD2

Reaction: Polypeptide [side 1] + 566 H2O [side 1] = 64 L-alanine [side 2] + 76 L-leucine [side 2] + 38 L-histidine [side 2] + 22 L-asparagine [side 2] + 26 L-proline [side 2] + 46 L-lysine [side 2] + 30 L-aspartate [side 2] + 28 L-threonine [side 2] + 60 L-valine [side 2] + 44 glycine [side 2] + 12 L-glutamine [side 2] + 34 L-serine [side 2] + 6 L-cysteine [side 2] + 4 L-methionine [side 2] + 10 L-arginine [side 2] + 24 L-glutamate [side 2] + 6 L-tryptophan [side 2] + 30 L-phenylalanine [side 2] + 12 L-tyrosine [side 2]
Not balanced or not checked. Transport between compartments.

The same reaction in each source database:
- BiGG HBD2_2 (HBD2): 64 L-Alanine [cytosol] + 10 L-Arginine [cytosol] + 22 L-Asparagine [cytosol] + 30 L-Aspartate [cytosol] + 6 L-Cysteine [cytosol] + 12 L-Glutamine [cytosol] + 24 L-Glutamate [cytosol] + 44 Glycine [cytosol] + 38 L-Histidine [cytosol] + 76 L-Leucine [cytosol] + 46 L-Lysine [cytosol] + 4 L-Methionine [cytosol] + 30 L-Phenylalanine [cytosol] + 26 L-Proline [cytosol] + 34 L-Serine [cytosol] + 28 L-Threonine [cytosol] + 6 L-Tryptophan [cytosol] + 12 L-Tyrosine [cytosol] + 60 L-Valine [cytosol] = 566 H2O H2O [lysosome] + Polypeptide [lysosome]
